Relations of Homo sapiens VCAN in Comparative Toxicogenomics Database, through Pathway Commons
This database curates links between chemicals and genes. Its gene-to-gene pairs are inferred by rule, often only because both genes are linked to the same chemical, so the cited papers may not show a direct effect.

VCAN has its expression controlled by FGF2 [PMID 37664457]; INS [PMID 28628672]; NOG [PMID 27188386]; PPARA [PMID 19710929]; TGFB1 [PMID 30165855]; TNF [PMID 30547786].
VCAN has its state changed by ABCB1 [PMID 25728017, 28903495]; ALAD [PMID 16341691, 19515364, 20510440, 28903495, 30025905, 30081045]; ALDH2 [PMID 28212632, 28903495]; BACH1 [PMID 28903495, 36096218]; CXCL8 [PMID 25435355, 28238931]; FLOT1 [PMID 22669515, 25895662]; FLOT2 [PMID 22669515, 25895662]; GCLM [PMID 25728017, 28903495]; GSTT1 [PMID 25728017, 28903495]; HECTD4 [PMID 28212632, 28903495]; HSPA1A [PMID 25435355, 31730894]; MT2A [PMID 22005883, 28903495]; MYL2 [PMID 28212632, 28903495]; SLC11A2 [PMID 25483413, 28903495]; SLC4A7 [PMID 17687451, 28903495]; STIM1 [PMID 24953315, 28903495]; TRPC1 [PMID 24953315, 28903495]; VDR [PMID 19515364, 20692022, 23433214, 28903495].
VCAN is affected by 1-nitropyrene [PMID 19041380]; 17beta-estradiol [PMID 20660070, 30165855]; 2,2',4,4'-Tetrabromodiphenyl ether [PMID 31675489]; 2,3,7,8-tetrachlorodibenzodioxine [PMID 18691609, 20106945, 21632981, 21998131, 22808131, 26377647 and 5 more]; 2,4,6-tribromophenol [PMID 31675489]; 3'-amino-3'-deoxy-N(6),N(6)-dimethyladenosine [PMID 15585670]; 3,3',4,4',5-pentachlorobiphenyl [PMID 35618242]; 3-isobutyl-1-methyl-7H-xanthine [PMID 28628672]; 5-aza-2'-deoxycytidine [PMID 23300844]; Bisphenol B [PMID 34186270]; CGP 52608 [PMID 28238834]; Copper [PMID 24690739]; N(alpha)-methyl-L-tryptophan [PMID 31054353]; N-methyl-4-phenylpyridinium [PMID 24810058]; Nicotine [PMID 23825647]; S-(1,2-dichlorovinyl)-L-cysteine [PMID 35811015]; Silver [PMID 26551752]; acrylamide [PMID 28959563, 32763439]; aflatoxin B1 [PMID 20106945, 22100608, 30157460, 32234424]; aflatoxin M1 [PMID 30928695]; all-trans-retinoic acid [PMID 23724009]; amiodarone [PMID 26515726]; aristolochic acid A [PMID 33212167]; arsenite(3-) [PMID 23974009]; benzene [PMID 19162166].
VCAN is affected by benzo[a]pyrene [PMID 20106945, 21632981, 25435355, 27901495, 32234424, 34015484]; bezafibrate [PMID 11522680]; bisphenol A [PMID 28628672, 31675489]; bisphenol F [PMID 28628672, 34186270]; butan-1-ol [PMID 29432896]; butanal [PMID 26079696]; cadmium atom [PMID 23369406]; calcitriol [PMID 26485663]; carbamazepine [PMID 25979313]; chloropicrin [PMID 26352163]; cisplatin [PMID 23300844, 27392435]; cobalt dichloride [PMID 19376846, 22079246, 24386269]; cyclosporin A [PMID 21865292, 25562108, 34681664]; decabromodiphenyl ether [PMID 31675489]; deoxynivalenol [PMID 31863870]; dexamethasone [PMID 25047013, 28628672]; diallyl trisulfide [PMID 34995734]; dimethylarsinous acid [PMID 23876855]; dioxygen [PMID 26516004]; disulfiram [PMID 24690739]; dorsomorphin [PMID 27188386]; doxorubicin [PMID 29803840]; ethanol [PMID 28986285]; hexadecanoic acid [PMID 30547786]; indometacin [PMID 28628672].
VCAN is affected by isotretinoin [PMID 20436886]; ivermectin [PMID 32959892]; lead(0) [PMID 28903495]; lipopolysaccharide [PMID 35811015]; loliolide [PMID 31601058]; methylarsonous acid [PMID 23876855]; nickel atom [PMID 24768652, 25583101]; nickel sulfate [PMID 22714537]; oleic acid [PMID 30547786]; paracetamol [PMID 21420995, 29067470, 33387578]; paraquat [PMID 32680482, 34681664]; phenytoin [PMID 14741686]; pirinixic acid [PMID 19710929]; potassium chromate [PMID 22714537]; progesterone [PMID 18692832, 20660070, 20726854]; rofecoxib [PMID 17070997]; rotenone [PMID 28374803, 29955902]; silicon dioxide [PMID 23806026, 25351596, 25895662]; silver molecular entity [PMID 29703973]; sodium arsenite [PMID 20308225, 23876855, 28589171, 29301061]; sunitinib [PMID 31533062]; tert-butyl hydroperoxide [PMID 15336504]; trichostatin A [PMID 24935251, 26272509, 27188386]; triclosan [PMID 30510588, 34681664]; tris(2-butoxyethyl) phosphate [PMID 29024780].
VCAN is affected by troglitazone [PMID 19140230, 28973697]; valproic acid [PMID 23179753, 25979313, 26272509, 27188386, 28001369, 29154799]; vorinostat [PMID 26272509].
VCAN is in a complex with RORA.